Glycine biosynthesis in Geotalea uraniireducens (strain Rf4) (Geobacter uraniireducens)

Class: Amino-acid biosynthesis

Sub-pathway: glycine from L-serine
Step 1 of 1: Serine hydroxymethyltransferase, gene glyA (Gura_1881), UniProt A5GF66, EC 2.1.2.1
  (6R)-5,10-methylene-5,6,7,8-tetrahydrofolate + glycine + H2O = (6S)-5,6,7,8-tetrahydrofolate + L-serine [RHEA:15481]
  Cofactors: pyridoxal 5'-phosphate
  Location: Cytoplasm
  Evidence for the pathway: by sequence model
